MIR3909 (Homo sapiens): relations recorded in Comparative Toxicogenomics Database

MIR3909 is affected by sodium arsenite [PMID 34032870].